Regulation of NPAS4 mRNA translation

Organism: Homo sapiens
Source: Reactome R-HSA-9768778

The 3'UTR of NPAS4 mRNA is highly conserved between mouse, rat and human (>95% identity across ~700 bp of the 3'UTR sequence). Of the three putative microRNAs, miR-224, miR-203 and miR-132/212, that were predicted to target the 3'UTR of NPAS4 mRNA by multiple computational algorithms, miR-224 and miR-203 were able to significantly downregulate expression of the NPAS4 3’UTR reporter construct (Bersten et al. 2014). Downregulation of Npas4 expression by miR-224 was also shown in mouse (Choy et al. 2017). Npas4 was also reported as a target gene of miR-1 (Forget et al. 2021), miR-142 (Ji et al. 2019) and miR-744 (Choy et al. 2017). Only microRNAs that were reported to target Npas4 mRNA by at least two studies are shown in the diagram. The circulatory RNA circ_0003420 was also reported to target NPAS4 mRNA and contribute to its degradation (Xiong et al. 2021).
Evidence (PubMed): 27189618, 33719821, 24291638, 30857769, 34785784

Parent pathway: Regulation of NPAS4 gene expression

Steps (the source gives no order; links and order are inferred where one step's product is used by another):

(1) miR-224 binds NPAS4 mRNA
Reaction: miR-224-5p RISC + NPAS4 mRNA => NPAS4 mRNA:miR-224-5p RISC
Takes place in: cytosol
Three putative miR-224 binding sites exist in the 3'UTR of NPAS4 mRNA, which is highly conserved (>95% identity between mouse, rat and human over 700 bp sequence). miR-224 was shown to downregulate expression from the NPAS4 3'UTR reporter and to downregulate human NPAS4 at both mRNA and protein levels (Bersten et al. 2014), suggesting that it forms an endonucleolytic RISC, although the existence of non-endonucleolytic miR-224 RISC has not been excluded. Expression of mouse Npas4 is downregulated by mouse miR-224 (Choy et al. 2017). In both the human and mouse genome, the miR-224 gene locus is found within the sixth intron of the GABRE gene on the X chromosome, which encodes the GABA receptor epsilon subunit. GABRE and miR-224 tend to be coexpressed (Bersten et al. 2014).
Where:
  miR-224-5p RISC = any of miR-224-5p Endonucleolytic RISC, miR-224-5p Nonendonucleolytic RISC
  miR-224-5p Endonucleolytic RISC = complex of TNRC6 (GW182), MOV10, miR-224-5p Endonucleolytic Minimal RISC
  TNRC6 (GW182) = any of TNRC6A, TNRC6B, TNRC6C
  miR-224-5p Endonucleolytic Minimal RISC = complex of miR-224-5p (MIR224), AGO2
  miR-224-5p Nonendonucleolytic RISC = complex of TNRC6 (GW182), MOV10, Argonaute1/3/4: miR-224-5p
  Argonaute1/3/4: miR-224-5p = complex of miR-224-5p (MIR224), Nonendonucleolytic Argonaute
  Nonendonucleolytic Argonaute = any of AGO1, AGO3, AGO4
  NPAS4 mRNA:miR-224-5p RISC = complex of miR-224-5p RISC, NPAS4 mRNA
Evidence (PubMed): 27189618, 24291638
Follows, from another pathway: NPAS4 gene transcription is repressed by KCNIP3 (in Regulation of NPAS4 gene transcription); NPAS4 gene transcription in non-neuronal cells is repressed by REST (in Regulation of NPAS4 gene transcription); SRF stimulates NPAS4 gene transcription (in Regulation of NPAS4 gene transcription); NPAS4 gene transcription is stimulated by NPAS4 (in NPAS4 regulates expression of target genes)
Leads to: step 2

(2) miR-224 represses NPAS4 mRNA translation
Reaction: NPAS4 mRNA => NPAS4
Takes place in: cytosol
Inhibitors (-): NPAS4 mRNA:miR-224-5p RISC (active unit: miR-224-5p RISC)
miR-224 was shown to downregulate expression from the NPAS4 3'UTR reporter and to downregulate human NPAS4 at both mRNA and protein levels (Bersten et al. 2014), suggesting that it forms an endonucleolytic RISC, although the existence of a non-endonucleolytic miR-224 RISC has not been excluded. Expression of mouse Npas4 is downregulated by mouse miR-224 (Choy et al. 2017).
Evidence (PubMed): 27189618, 24291638

Participating genes (10): AGO1, AGO2, AGO3, AGO4, MIR224, MOV10, NPAS4, TNRC6A, TNRC6B, TNRC6C